BI-9564
Type: synthetic organic

Targets:
- bromodomain containing 7 [BRD7] (inhibitor, inhibition; pKd 6.6; human)
- bromodomain containing 9 [BRD9] (inhibitor, inhibition; pKd 7.8; human)